L-Norcarnitine
KEGG compound C22426
Also called: (3R)-4-(Dimethylamino)-3-hydroxybutanoate

Properties
- Formula: C6H13NO3
- Exact mass: 147.0895
- Mol weight: 147.17

Reactions
- L-Carnitine + Co(I) corrinoid protein <=> Methyl-Co(III) corrinoid protein + L-Norcarnitine (R12930, EC 2.1.1.383)

Cross-references
- CAS: 2921-13-3
- PubChem: 497619785
